PIPn signaling at the cytoskeleton in the regulation of cell dynamics
Phosphoinositide signaling at the cytoskeleton in the regulation of cell dynamics. Xiaoting Hou, et al. Cell Death Dis. 2025 Dec;16(1). PMC11997203, F5

This figure provides an integrated overview of the regulatory mechanisms by which PIPns influence the cytoskeleton, including the dynamics of microfilaments, IFs, and microtubules. It highlights the complex interactions between PIPns, various effector proteins, and signaling pathways essential for cytoskeletal regulation, supporting critical cellular structures and processes such as FA, cell junction, proliferation, motility, migration, and invasion. This diagram is generated using BioRender

Automatic matches of the figure's words to Homo sapiens gene names (unchecked): SAMD9L, CDC42, TTBK2, CEP164, PEE1
